Pathway: AMP biosynthesis via de novo pathway
Organism: Thermoplasma volcanium (strain ATCC 51530 / DSM 4299 / JCM 9571 / NBRC 15438 / GSS1)

Class: Purine metabolism

Sub-pathway: AMP from IMP
Step 1 of 2: Adenylosuccinate synthetase, gene purA (TV0290), UniProt Q97C15, EC 6.3.4.4
  IMP + L-aspartate + GTP = N(6)-(1,2-dicarboxyethyl)-AMP + GDP + phosphate + 2 H(+) [RHEA:15753]
  Cofactors: Mg(2+)
  Location: Cytoplasm
  Evidence for the pathway: by sequence model
